# Molybdenum cofactor biosynthesis
KEGG network variation map nt06025, Homo sapiens
Category: Pathway view; Cofactor/vitamin metabolism

Members
- Hypoxanthine oxidation (N00888): Hypoxanthine -- XDH -> Urate
- Molybdenum cofactor biosynthesis (N00890): GTP -- MOCS1 -> cPMP -- MOCS2 >> GPHN -> Moco -- MOCOS -> Moco(sulfide)

Diseases
- Xanthinuria (H00192)
- Molybdenum cofactor deficiency (H02311)

Cross-references
- PATH: hsa00790 hsa00230
- MD: hsa_M00880
